# UBA52
Organism: Homo sapiens
Identifier: P62987
Protein name: Ubiquitin-ribosomal protein eL40 fusion protein

Regulation collected from pathway and interaction resources:
1. USP7 (Ubiquitin C-terminal hydrolase 7) activates UBA52 [HINT, SIGNOR, SPIKE; PMID 12507430, 14506283, 22056774, 25621951, 26950370, 26235645, 16713569]
2. MAP3K3 (Mitogen-activated protein kinase kinase kinase 3) acts on UBA52 [PhosphoPoint, SPIKE; PMID 14743216, 17145710]
3. UCHL3 (Ubiquitin carboxyl-terminal hydrolase isozyme L3) activates UBA52 [SIGNOR, SPIKE; PMID 26235645, 16713569]
4. ACVR1 (Activin receptor type-1) acts on UBA52 [HPRD, PhosphoPoint; PMID 15761153]
5. BMPR1B (Bone morphogenetic protein receptor type-1B) acts on UBA52 [HPRD, PhosphoPoint; PMID 15761153]
6. PINK1 (Serine/threonine-protein kinase PINK1, mitochondrial) activates UBA52 [SIGNOR; PMID 24784582]
7. TGFBR1 (TGF-beta receptor type-1) acts on UBA52 [HPRD, PhosphoPoint; PMID 15761153]
8. UCHL1 (Ubiquitin carboxyl-terminal hydrolase isozyme L1) activates UBA52 [DIP, KEGG-MEDICUS; PMID 20439756]
9. USP9X (Ubiquitin carboxyl-terminal hydrolase 9X) activates UBA52 [SIGNOR; PMID 26235645]
10. Signalling regulators without a cited paper, each activates UBA52: EIF1, EIF1AX, EIF2S2, EIF5, EIF5B, EIF6, RPS6KB1 [Wang]
11. Signalling regulators without a cited paper, each acts on UBA52: MAP3K1, RIPK3 [PhosphoPoint]
12. MYC (Myc proto-oncogene protein) induces transcription of UBA52 [DoRothEA-A, ENCODE-proximal, HTRI, HTRIdb, RegNetwork, TRED, DoRothEA confidence A; PMID 12695333]
13. SIX4 (Homeobox protein SIX4) induces transcription of UBA52 [SIGNOR; PMID 9826681]
14. Phosphorylation at Ser65 by PINK1 [PhosphoSite, SIGNOR; PMID 24784582]
15. Phosphorylation at Thr66 by PINK1 [PhosphoSite]
16. Binding partners, no direction known: ADRM1 [DIP, HINT; PMID 18497817, 18497827]; AMFR [DIP, HINT; PMID 16407162, 23123110]; CDKN2A [DIP, HINT; PMID 20208519, 23851489]; CDKN2A [DIP, HINT; PMID 20208519, 23851489]; DAZAP2 [HuRI, IntAct; PMID 21900206, 32296183]; DESI1 [HuRI, IntAct; PMID 32296183]; FAAP20 [DIP, HINT; PMID 22266823, 25414354]; GRB2 [SPIKE; PMID 20936779]; HERC3 [HPRD, InnateDB; PMID 11163799]; HGS [DOMINO, HPRD, SPIKE; PMID 12207904, 11916981, 16713569]; IKBKG [DIP, HINT; PMID 17101977, 19675569, 21455180, 21455181]; KLF1 [DIP, HINT; PMID 24139988]; LAPTM5 [HPRD, SPIKE; PMID 15231748]; MARK3 [DIP, Lit-BM-17; PMID 17726107]; MDM2 [DIP, DOMINO; PMID 19805293, 22056774, 17290220]; OTUB1 [DIP, HINT; PMID 22367539, 23201676, 23955022]; PTEN [DIP, HINT; PMID 18716620, 26280536]; RAD23A [DIP, HINT, HuRI; PMID 16007098, 23562397, 23823328]; RBCK1 [DIP, HINT; PMID 21455181, 22158122]; RIGI [DIP, DOMINO, HINT; PMID 17460044, 24590070, 18636086, 25018021]; RNF11 [HPRD, IntAct, SPIKE; PMID 15231748, 32814053]; RNF168 [DIP, HINT; PMID 22266820, 26503038]; RNF31 [DIP, HINT; PMID 21455181, 22158122]; RPLP0 [HINT, Wang; PMID 23636399, 32680882]; RPS27A [DIP, Wang; PMID 19465916, 20133640, 21455180, 21455181, 22367539]; SHARPIN [DIP, HINT; PMID 21455181, 22158122]; SMAD1 [HINT, HPRD; PMID 11438941, 15761153]; SMAD2 [HPRD, SPIKE; PMID 15231748, 15761153]; SMURF2 [DIP, HINT; PMID 25438670]; SQSTM1 [DIP, DOMINO, HINT, HPRD; PMID 16007098, 17389358, 25686248, 19427866, 12857745, 8702753]
17. Binding partners, no direction known: TOM1 [DIP, HINT; PMID 26320582, 16199040]; TP53 [DIP, DOMINO, HINT; PMID 12640129, 17470788, 17592138, 18172499, 18359851, 18413597, 18695251, 19196987, 19556538, 19805293, 20173098, 21857681, 22056774, 24667498, 17290220]; TRAF6 [DIP, HINT; PMID 19091944, 19675569, 26068852]; UBA52 [DIP, HINT, HPRD; PMID 19465916, 20133640, 21455180, 21455181, 22367539, 12507430, 25286958, 25752573, 26506893, 26912900, 36548304, 8107144]; UBB [DIP, HINT, Wang; PMID 19465916, 20133640, 21455180, 21455181, 22367539, 27768314, 33961781]; UBC [DIP, Wang; PMID 19465916, 20133640, 21455180, 21455181, 22367539]; UBE2D2 [DIP, HINT, Lit-BM-17; PMID 18264111, 20152160, 22902369]; UBE2D3 [DIP, HINT; PMID 20133640]; UBE2K [DIP, HINT; PMID 16007098, 18264111, 35271311]; UBE2L3 [DIP, HINT; PMID 18264111, 21532592, 26949039]; UBE2O [HINT, IntAct, SPIKE; PMID 33961781, 35271311, 35915257, 19549727]; UBQLN1 [DIP, HINT, HuRI, SPIKE; PMID 16007098, 23823328, 15147878, 16713569]; UBQLN2 [HINT, HuRI; PMID 17687326]; UIMC1 [DIP, HINT; PMID 23562397, 23823328]; USP21 [DIP, HINT; PMID 23201676, 23287719]; USP30 [DIP, HINT; PMID 24896179, 25621951]; VPS36 [DIP, Lit-BM-17; PMID 17057716]

Intercellular roles and location: ecm, extracellular, intracellular